Septation Initiation Network (SBML model, repository sybila/biodivine-boolean-models)

Publication: PMID 26244885

The Septation Initiation Network (SIN) controls cytokinesis in fission yeast. This model uses CDK activity levels as control nodes to simutate SIN related events throughout different stages of the cell cycle. This model was optimized using single knock-out experiments and has made in silico predictions that have been validated in vivo, offering new insights into regulation of the SIN.

Compartments: extracellular; cytosol

Species
- cdk-L: symbol S_2; in extracellular; fixed. This node represents low CDK levels during interphase. Gene ID: 2539869/2540880 Cyclin-dependent kinase 1/G2/mitotic-specific cyclin cdc13 Gene: cdc2/cdc13 UniProt ID: P04551/P10815
- cdk-H: symbol S_4; in extracellular; fixed. This node represents high CDK levels during early mitosis. Cyclin-dependent kinase 1/G2/mitotic-specific cyclin cdc13 Gene: cdc2/cdc13 UniProt ID: P04551/P10815 Gene ID: 2539869/2540880
- ras1: symbol S_5; in extracellular; fixed. Ras-like protein 1 Gene: ras1 UniProt ID: P08647 Gene ID: 2542285
- CK1: symbol S_9; in extracellular; fixed. Septation initiation protein sid4/Casein kinase I family (serine/threonine-selective enzymes) Gene: sid4 UniProt ID: O60187 Gene ID: 2540650
- cdk-0: symbol S_16; in extracellular; fixed. This node represents very low CDK activity during late mitosis. Gene: cdc2/cdc13 Cyclin-dependent kinase 1/G2/mitotic-specific cyclin cdc13 UniProt ID: P04551/P10815 Gene ID: 2539869/2540880
- ppc89: symbol S_19; in extracellular; fixed. Spindle pole body protein ppc89 Gene: ppc89 UniProt ID: Q10218 Gene ID: 2543554
- sid2-mob1: symbol S_22; in extracellular; fixed. Protein Complex: Serine/threonine-protein kinase sid2/Maintenance of ploidy protein mob1 Gene: sid2/mob1 UniProt ID: Q09898/O94360 Gene ID: 2541599/2540845
- etd1: symbol S_27; in extracellular; fixed. Septation protein etd1 Gene: etd1 UniProt ID: Q9UTR4 Gene ID: 2543001
- gef1: symbol S_1; in cytosol; initial 0; levels 0-1. Rho guanine nucleotide exchange factor gef1 Gene: gef1 UniProt ID: Q09763 Gene ID: 2542635
- cdc42: symbol S_3; in cytosol; initial 0; levels 0-1. Cell division control protein 42 homolog Gene: cdc42 UniProt ID: Q01112 Gene ID: 2543027
- Rga4: symbol S_6; in cytosol; initial 0; levels 0-1. Probable Rho-type GTPase-activating protein 4 Gene: rga4 UniProt ID: O74360 Gene ID: 2540593
- byr4-cdc16: symbol S_7; in cytosol; initial 0; levels 0-1. Protein Complex: byr4/Cell division control protein 16 Gene: byr4/cdc16 UniProt IDs: Q10951/P36 618 Gene ID: 2541936/2542162
- flp1: symbol S_8; in cytosol; initial 0; levels 0-1. Tyrosine-protein phosphatase CDC14 homolog Gene:clp1 UniProt ID: Q9P7H1 Gene ID: 2542358
- nak1: symbol S_10; in cytosol; initial 0; levels 0-1. Serine/threonine-protein kinase nak1 Gene: nak1 UniProt ID: O75011 2 Gene ID: 2539963
- dma1: symbol S_11; in cytosol; initial 0; levels 0-1. Probable E3 ubiquitin-protein ligase dma1 Gene: dma1 UniProt ID: Q10322 Gene ID: 2542409
- spg1: symbol S_12; in cytosol; initial 0; levels 0-1. Septum-promoting GTP-binding protein 1 Gene: spg1 UniProt ID: P87027 Gene ID: 2542761
- plo1: symbol S_13; in cytosol; initial 0; levels 0-1. Serine/threonine-protein kinase plo1 Gene: plo1 UniProt ID: P50528 Gene ID: 2541957
- cdc16: symbol S_14; in cytosol; initial 0; levels 0-1. Cell division control protein 16 Gene: cdc16 UniProt: P36618 Gene ID: 2542162
- pom1: symbol S_15; in cytosol; initial 0; levels 0-1. Dual specificity protein kinase pom1 Gene: pom1 UniProt ID: Q09690 Gene ID: 2541889
- SIP: symbol S_17; in cytosol; initial 0; levels 0-1. SIN-inhibitory phosphatase complex
- scd1: symbol S_18; in cytosol; initial 0; levels 0-1. Rho guanine nucleotide exchange factor scd1 Gene: scd1 UniProt ID: P40995 Gene ID: 2542337
- sid4: symbol S_20; in cytosol; initial 0; levels 0-1. Gene: sid4 UniProt ID: O60187 Septation initiation protein sid4 Gene ID: 2540650
- byr4: symbol S_21; in cytosol; initial 0; levels 0-1. byr4 Gene: byr4 UniProt ID: Q10951 Gene ID: 2541936
- cdc7: symbol S_23; in cytosol; initial 0; levels 0-1. Cell division control protein 7 Gene: cdc7 UniProt ID: P41892 Gene ID: 2540660
- orb6: symbol S_24; in cytosol; initial 0; levels 0-1. Serine/threonine-protein kinase orb6 Gene: orb6 UniProt ID: O13310 Gene ID: 2543441
- pmo25: symbol S_25; in cytosol; initial 0; levels 0-1. Mo25-like protein Gene: pmo25 UniProt ID: Q9P7Q8 Gene ID: 2542388
- cdc14-sid1: symbol S_26; in cytosol; initial 0; levels 0-1. Protein Complex: Cell division control protein 14/Serine/threonine-protein kinase sid1 Gene: cdc14/sid1 UniProt ID: P36589/O14305 Gene ID: 2540624/2542746
- sid2: symbol S_28; in cytosol; initial 0; levels 0-1. Serine/threonine-protein kinase sid2 Gene: sid2 UniProt ID: Q09898 Gene ID: 2541599
- cdc11: symbol S_29; in cytosol; initial 0; levels 0-1. Septation initiation network scaffold protein cdc11 Gene: cdc11 UniProt ID: O74473 Gene ID: 2539149
- fin1: symbol S_30; in cytosol; initial 0; levels 0-1. G2-specific protein kinase fin1 Gene: fin1 UniProt ID: O13839 Gene ID: 2542237
- pak1: symbol S_31; in cytosol; initial 0; levels 0-1. Serine/threonine-protein kinase shk1/pak1 Gene: shk1 UniProt ID: P50527 Gene ID: 2539997

Logical rules
- gef1: level 1 if S_24 = 1; otherwise 0
   inputs: orb6 (activates)
   orb6 activates gef1.
- cdc42: level 1 if S_18 = 1 and not (S_6 = 1) or S_1 = 1 and not (S_6 = 1); otherwise 0
   inputs: scd1 (activates), gef1 (activates), Rga4 (inhibits)
   scd1 activates cdc42. gef1 activtes cdc42. Rga4 inhibits cdc42.
- Rga4: level 1 if not (S_15 = 1); otherwise 0
   inputs: pom1 (inhibits)
   pom1 inhibits Rga4.
- byr4-cdc16: level 1 if S_21 = 1 and S_14 = 1; otherwise 0
   inputs: byr4 (activates), cdc16 (activates)
   byr4 and cd16 activates byr4-cdc16.
- flp1: level 1 if S_22 = 1 and not (S_4 = 1) or S_16 = 1 and not (S_4 = 1); otherwise 0
   inputs: cdk-0 (activates), sid2-mob1 (activates), cdk-H (inhibits)
   cdk-0 activates flp1. cdk-H inhibits flp1. sid2-mob1 activates flp1.
- nak1: level 1 if S_25 = 1 or S_22 = 1 and S_4 = 1; otherwise 0
   inputs: sid2-mob1 (activates), pmo25 (activates), cdk-H (activates)
   pmo25 activates nak1. sid2-mob1 with cdk-H activates nak1.
- dma1: level 1 if S_20 = 1 and S_9 = 1; otherwise 0
   inputs: sid4 (activates), CK1 (activates)
   sid4 with CK1 activates dma1.
- spg1: level 1 if S_29 = 1 and not (S_7 = 1) or S_27 = 1 and not (S_7 = 1); otherwise 0
   inputs: etd1 (activates), byr4-cdc16 (inhibits), cdc11 (activates)
   byr4-cdc16 inhibits spg1. etd1 activates spg1. cdc11 activates spg1.
- plo1: level 1 if S_20 = 1 and not (S_20 = 1 and S_11 = 1) or S_4 = 1 and not (S_20 = 1 and S_11 = 1 or S_2 = 1); otherwise 0
   inputs: sid4 (dual effect), cdk-H (activates), dma1 (activates), cdk-L (inhibits)
   sid4 activates plo1. dma1 with sid4 inhibits plo1. cdk-H activates plo1. cdk-L inhibits plo1.
- cdc16: level 1 if not (S_30 = 1); otherwise 0
   inputs: fin1 (inhibits)
   fin1 inhibits cdc16.
- pom1: level 1 if S_31 = 1; otherwise 0
   inputs: pak1 (activates)
   pak1activates pom1.
- SIP: level 1 if S_4 = 1 and not (S_16 = 1 and S_19 = 1); otherwise 0
   inputs: cdk-0 (inhibits), cdk-H (activates), ppc89 (activates)
   cdk-H&ppc89 activates SIP. cdk-0 inhibits SIP.
- scd1: level 1 if S_5 = 1; otherwise 0
   inputs: ras1 (activates)
   ras1 activates scd1.
- sid4: level 1 if S_19 = 1; otherwise 0
   inputs: ppc89 (activates)
   ppc89 activates sid4.
- byr4: level 1 if S_2 = 1 and not (S_3 = 1 or S_4 = 1 and S_13 = 1); otherwise 0
   inputs: cdc42 (inhibits), cdk-H (inhibits), cdk-L (activates), plo1 (activates)
   cdc42 inhibits byr4. cdk-H with plo1 inhibits byr4. cdk-L activates byr4.
- cdc7: level 1 if S_12 = 1 and S_29 = 1; otherwise 0
   inputs: cdc11 (activates), spg1 (activates)
   spg1 with cdc7 activates cdc7.
- orb6: level 1 if S_31 = 1 or S_10 = 1; otherwise 0
   inputs: nak1 (activates), pak1 (activates)
   pak1 activates orb6. nak1 activates orb6.
- pmo25: level 1 if S_23 = 1 or S_26 = 1; otherwise 0
   inputs: cdc14-sid1 (activates), cdc7 (activates)
   cdc7 activates pmo25. cdc14-sid1 activates pmo25.
- cdc14-sid1: level 1 if S_23 = 1; otherwise 0
   inputs: cdc7 (activates), cdk-H (inhibits)
   cdc7 activates cdc14-sid1. cdck-H inhibits cdc14-sid1.
- sid2: level 1 if S_29 = 1 and S_23 = 1 and S_17 = 1 or S_23 = 1; otherwise 0
   inputs: cdc7 (activates), cdc11 (activates), SIP (activates)
   cdc11 with cdc7 and SIP activates sid2. cdc7 activates sid2.
- cdc11: level 1 if S_23 = 1 or S_8 = 1 and S_20 = 1 or S_20 = 1 or S_14 = 1; otherwise 0
   inputs: flp1 (activates), sid4 (activates), cdc7 (activates), cdc16 (activates)
   cdc7 activates cdc11. cdc16 activates cdc11. flp1 with sid4 activates cdc11. sid4 activates cdc11.
- fin1: level 1 if S_4 = 1; otherwise 0
   inputs: cdk-H (activates)
   cdk-H activates fin1.
- pak1: level 1 if S_3 = 1; otherwise 0
   inputs: cdc42 (activates)
   cdc42 activates pak1.